1,2,3,4,6,7,8-heptachlorodibenzofuran
Homo sapiens, Comparative Toxicogenomics Database, MeSH C473650

1,2,3,4,6,7,8-heptachlorodibenzofuran analog results in increased expression of mRNA:
- AHRR, CYP1A1 (PMID 25654323)

1,2,3,4,6,7,8-heptachlorodibenzofuran results in increased expression of mRNA:
- AHRR, CYP1A1 (PMID 25654323)

1,2,3,4,6,7,8-heptachlorodibenzofuran analog results in increased activity of protein:
- AHR (PMID 25654323)

1,2,3,4,6,7,8-heptachlorodibenzofuran results in increased activity of protein:
- AHR (PMID 25654323)

1,2,3,4,6,7,8-heptachlorodibenzofuran analog results in increased expression of protein:
- CYP1A1 (PMID 25654323)

1,2,3,4,6,7,8-heptachlorodibenzofuran results in increased expression of protein:
- CYP1A1 (PMID 25654323)

Effects on cell and tissue processes:
- 1,2,3,4,6,7,8-heptachlorodibenzofuran affects regulation of blood pressure, in Cardiovascular System (PMID 17624515)
- 1,2,3,4,6,7,8-heptachlorodibenzofuran affects triglyceride metabolic process, in Serum (PMID 17624515)
